probable oxidoreductase (PA3498)

Organism: Pseudomonas aeruginosa PAO1
Location: Cytoplasmic
General function: oxidation-reduction process
Specific function: oxidoreductase activity, electron carrier activity, iron-sulfur cluster binding, 2 iron, 2 sulfur cluster binding